A biochemical reaction

Equation
Urea + H2O <=> CO2 + 2 Ammonia

Compounds
  H2O (C00001, H2O)
  CO2 (C00011, CO2)
  Ammonia (C00014, NH3)
  Urea (C00086, CH4N2O)

Substrate-product pairs
  Ammonia / Urea (RC02798)
  CO2 / Urea (RC02806)

Name of this reaction: urea amidohydrolase
KEGG reaction R00131

Enzymes
  urease (EC 3.5.1.5)

Orthologs
  urease (URE, K01427): Arabidopsis URE
  urease subunit alpha (ureC, K01428)
  urease subunit beta (ureB, K01429)
  urease subunit gamma (ureA, K01430)
  urease subunit gamma/beta (ureAB, K14048)

Cross-references
  RHEA: 20560
